Pathway figure: Protective mechanism via the Nrf2-HO-1 pathway on CKD
Paper: Pharmacotherapy against Oxidative Stress in Chronic Kidney Disease: Promising Small Molecule Natural Products Targeting Nrf2-HO-1 Signaling. Md Jamal Uddin, et al. Antioxidants (Basel). 2021 Feb;10(2):258. PMC7915495, F2
Possible Homo sapiens genes, matched automatically to the figure's text: KEAP1, GSTA2, GSTM1, GSTM3, GSTP1, GSTZ1, GSTA5, GSTK1, GSTA1, GSTA3, GSTA4, GSTM2, GSTM4, GSTM5, GSTT2, GSTO1, GSTO2, GSTT2B, GPX1, GPX4, GPX7, GPX8, GPX2, GPX3, GPX5, GPX6, HMOX1, NFKB1, NFKB2, REL, RELA, RELB, NFKBIA

Caption: The protective mechanism via the Nrf2-HO-1 pathway on CKD. When Keap1, which targets Nrf2 for ubiquitination and proteasomal degradation, is decreased or inactivated, phosphorylated Nrf2 is translocated into the nucleus, and transcription of downstream antioxidant enzymes is activated. In particular, by HO-1, fibrosis, apoptosis, and inflammation are attenuated either directly or indirectly through inhibition of OS, thus improving kidney damage. CKD, chronic kidney disease; CO, carbon monoxide; GPx, glutathione peroxidase; GST, Glutathione-S-transferase; HO-1, Heme oxygenase-1; Nqo1, NADPH quinone oxidoreductase; Nrf2, nuclear factor erythroid 2-related factor 2; SOD, superoxide dismutase; ROS, reactive oxygen species.
